MNXR199860: reaction in the MetaNetX namespace

Reaction: acetyl-CoA + a mannosylerythritol lipid D = a mannosylerythritol lipid C + CoA
Mass and charge balanced.
EC numbers: 2.3.1

The same reaction in each source database:
- MetaCyc RXN-23185: acetyl-CoA + a mannosylerythritol lipid D => a mannosylerythritol lipid C + coenzyme A
